# FAM83B
Type: protein
Organism: Homo sapiens
Identifier: Q5T0W9
Protein name: Scaffolding CK1 anchoring protein B

Targets:
- FAM83B up-regulates the quantity of CSNK1A1 by binding. PMID 29789297
- FAM83B up-regulates the quantity of CSNK1A1L by binding. PMID 29789297
- FAM83B up-regulates the quantity of CSNK1D by binding. PMID 29789297
- FAM83B up-regulates the quantity of CSNK1E by binding. PMID 29789297